opn7a (ZFIN:ZDB-GENE-140106-15)
GO-CAM causal activity model. Organism: Danio rerio.

Annotated activities:
- opn7a acts causally upstream of or within phototransduction [PMID 26450929]